Valproic acid Drug Metabolism Action Pathway (PW144440)

Organism: Homo sapiens
Category: Drug Action

Compounds and other labels in the diagram
Valproic acid